Reaction: L-methionine residue + an oxidized thioredoxin + H2O = L-methionine (S)-S-oxide residue + a reduced thioredoxin
Mass and charge balanced.

The same reaction in each source database:
- MetaCyc: a [protein]-L-methionine + an oxidized thioredoxin + H2O <= a protein-L-methionine-(S)-S-oxide + a reduced thioredoxin

Names: peptide-methionine (S)-S-oxide reductase
EC numbers: 1.8.4.11 (peptide-methionine (S)-S-oxide reductase)
Source identifiers: MetaCyc RXN-8668
MetaNetX MNXR122419
